Caption: Summary of proposed metabolic adaptations in intrauterine growth restriction (IUGR) skeletal muscle that conserve energy utilization and result in the release of ammoniagenic amino acids (AAs; alanine, glutamine, glycine) and uric acid. Metabolites, AA uptake rates, and gene expressions of enzymes (italics) in the IUGR (n = 10) fetal skeletal muscle or plasma that were higher (green), lower (red), or unchanged (black) when compared with control (CON; n = 8) fetuses. Black and gray-shaded arrows and font show proposed increases and decreases, respectively, in metabolic pathway flux. Based on these analyses, we propose that reduced oxidative metabolism (through glycolysis and the TCA cycle) and reduced availability of phosphate and adenosine result in increased entry of ADP into a salvage pathway for ATP generation. AMP and ammonia are then overly produced in IUGR muscle. AMP is further processed to uric acid via AMP deaminase, and excess ammonia is converted and released into the plasma in the forms of glutamine and glycine. Alanine, which is a gluconeogenic substrate and released into the circulation, is produced as a result of a series of transamination reactions that alleviate the load of pyruvate and glutamate. α-KG, α-ketoglutarate; ADA, adenosine deaminase; BCAA, branched-chain amino acid; BCKA, branched-chain α-ketoacids; GCS, γ-glutamylcysteine synthetase; GLS, glutaminase; GS, glutamine synthetase; Pi, orthophosphate; PPi, diphosphate.
Paper: Skeletal muscle amino acid uptake is lower and alanine production is greater in late gestation intrauterine growth-restricted fetal sheep hindlimb. Eileen I. Chang, et al. Am J Physiol Regul Integr Comp Physiol. 2019 Nov 1;317(5):R615-R629. PMC6879841, F7
Pathway figure: Summary of proposed metabolic adaptations in intrauterine growth restriction (IUGR) skeletal muscle that conserve energy utilization and result in the release of ammoniagenic amino acids (AAs; alanine, glutamine, glycine) and uric acid
